A biosynthetic gene cluster
Organism: Streptomyces albus (NCBI taxon 1888)
Biosynthetic class: PKS, Type II aromatic (ketide length 10; cyclases fluo8, fluo13)
Locus: NZ_CP010519.1, positions 5974062-6020749
Annotation: completeness unknown, quality questionable.

Genes, in cluster order
- fluo1 (SLNWT_RS23545, WP_052482552.1): ATP-binding protein
- fluo2 (SLNWT_RS23550, WP_052482553.1): TetR/AcrR family transcriptional regulator. predicted role: regulatory
- fluo3 (SLNWT_RS23555, WP_040258142.1): F420-dependent PPOX class oxidoreductase
- fluo4 (SLNWT_RS23560, WP_040253434.1): nuclear transport factor 2 family protein
- fluo5 (SLNWT_RS23565, WP_040253436.1): monooxygenase. predicted role: biosynthetic, additional
- fluo6 (SLNWT_RS23570, WP_040253438.1): anthrone monooxygenase
- fluo7 (SLNWT_RS23575): bilirubin oxidase
- fluo8 (SLNWT_RS23580, WP_040253440.1): TcmI family type II polyketide cyclase. predicted role: biosynthetic, additional
- fluo9 (SLNWT_RS23585, WP_040253443.1): ketosynthase. predicted role: biosynthetic; domain order PKS_KS(Iterative-KS); EC 2.3.1.-
- fluo10 (SLNWT_RS23590, WP_040253445.1): ketosynthase chain-length factor. predicted role: biosynthetic; domain order PKS_KS(Iterative-KS)
- fluo11 (SLNWT_RS23595, WP_040253447.1): acyl carrier protein. predicted role: biosynthetic, additional; domain order ACP
- fluo12 (SLNWT_RS23600, WP_040253449.1): KR-domain containing protein. predicted role: biosynthetic, additional; domain order PKS_KR
- fluo13 (SLNWT_RS23605, WP_040253451.1): cyclase. predicted role: biosynthetic, additional; domain order Polyketide_cyc2 - Polyketide_cyc2
- fluo14 (SLNWT_RS23610, WP_040253452.1): oxydoreductase. predicted role: biosynthetic, additional
- fluo15 (SLNWT_RS23615, WP_040253455.1): monooxygenase. predicted role: biosynthetic, additional
- fluo16 (SLNWT_RS23620, WP_052482554.1): thioesterase. predicted role: biosynthetic, additional; domains PF00561, Abhydrolase_6
- fluo17 (SLNWT_RS23625, WP_052482555.1): JadM phosphopantetheinyl transferase-like protein. predicted role: biosynthetic, additional; domain order ACPS
- fluo18 (SLNWT_RS23630, WP_052482556.1): acyl-CoA carboxylase subunit beta. predicted role: biosynthetic, additional; EC 6.-.-.-
- fluo19 (SLNWT_RS23635, WP_040258146.1): acyl-CoA carboxylase subunit epsilon
- fluo20 (SLNWT_RS23640, WP_040253457.1): hypothetical protein
- fluo21 (SLNWT_RS23645, WP_040253458.1): 4Fe-4S ferredoxin
- fluo22 (SLNWT_RS23650, WP_040253460.1): hypothetical protein
- fluo23 (SLNWT_RS23655, WP_078845181.1): amidase. predicted role: biosynthetic, additional
- fluo24 (SLNWT_RS23660, WP_040253462.1): glutamine synthetase. EC 6.3.1.-
- fluo25 (SLNWT_RS23665, WP_040253465.1): adenylosuccinate lyase. predicted role: biosynthetic, additional; EC 4.3.2.2
- fluo26 (SLNWT_RS23670, WP_040253467.1): N-acetyltransferase. EC 2.3.1.-
- fluo27 (SLNWT_RS23675, WP_237282926.1): DNA-binding response regulator. predicted role: regulatory
- fluo28 (SLNWT_RS23680, WP_040253470.1): RNA-polymerase sigma-70 factor. predicted role: regulatory
- fluo29 (SLNWT_RS23685, WP_159393028.1): transcriptional regulator protein
- fluo30 (SLNWT_RS23690, WP_052482559.1): myo-inositol-1-phosphate synthase
- fluo32 (SLNWT_RS23695, WP_040253473.1): xylose isomerase
- SLNWT_RS23700 (WP_078845184.1): sugar phosphate isomerase/epimerase family protein
- fluo33 (SLNWT_RS23705, WP_186095464.1): hypothetical protein
- fluo34 (SLNWT_RS23710, WP_040253475.1): hydrolase TatD
- fluo35 (SLNWT_RS23715, WP_040253477.1): xylose isomerase
- fluo36 (SLNWT_RS23720, WP_040253479.1): alkaline phosphatase family protein
- fluo37 (SLNWT_RS23725, WP_040253481.1): GNAT family N-acetyltransferase. predicted role: biosynthetic, additional; EC 2.-.-.-
- fluo38 (SLNWT_RS23730, WP_163011131.1): TetR family transcriptional regulator. predicted role: regulatory
- fluo39 (SLNWT_RS23735, WP_078845185.1): hydroxyneurosporene methyltransferase. predicted role: biosynthetic, additional
- fluo40 (SLNWT_RS23740, WP_159393029.1): ScyD/ScyE family protein
- fluo41 (SLNWT_RS37105, WP_040253485.1): cupin domain-containing protein
- fluo42 (SLNWT_RS23750, WP_063778692.1): drug resistance transporter EmrB/QacA subfamily. predicted role: transport
- fluo43 (SLNWT_RS23755, WP_040253488.1): hypothetical protein

Enzyme order: [fluo9/fluo10/fluo11] -> fluo12 -> [fluo8/fluo13] -> fluo14 -> fluo15 -> [fluo5/fluo6] -> [fluo21/fluo22/fluo23/fluo24/fluo25/fluo26] => prekinamycin (CC1=CC(=C2C(=C1)C(C3=C2C(=O)C4=C(C3=O)C(=CC=C4)O)[N+]#N)O) (makes a precursor) [PMID 29522466]

References: PMID 29522466

This cluster makes fluostatin M, fluostatin N, fluostatin O, fluostatin P and 1 more (MIBiG BGC0001596).

Compounds
- fluostatin M: C19H16O6; moieties fluorenone; SMILES C[C@@H]1C(=O)c2c(c3C(=O)c4cccc(OC)c4-c3c(O)c2)[C@@H](O)[C@@H]1O; structure evidence: NMR [PMID 29522466]; database ids npatlas:NPA023300
- fluostatin N: C19H18O6; moieties fluorenone; SMILES C[C@@H]1[C@H](O)c2c(c3C(=O)c4cccc(OC)c4-c3c(O)c2)[C@@H](O)[C@@H]1O; structure evidence: NMR [PMID 29522466]; database ids npatlas:NPA023301
- fluostatin O: C19H18O5; moieties fluorenone; SMILES C[C@@H]1[C@H](O)c2c(c3C(=O)c4cccc(OC)c4-c3c(O)c2)[C@@H](O)C1; structure evidence: NMR [PMID 29522466]; database ids npatlas:NPA023302
- fluostatin P: C19H18O7; moieties fluorenone; SMILES C[C@]1(O)[C@H](O)c2c(c3C(=O)c4cccc(OC)c4-c3c(O)c2)[C@@H](O)[C@@H]1O; structure evidence: NMR [PMID 29522466]; database ids npatlas:NPA023303
- fluostatin Q: C19H16O6; class Polycyclic polyketide; moieties epoxide, fluorenone; SMILES C[C@]12O[C@H]1[C@H](O)c1c([C@H]2O)cc(O)c2-c3c(OC)cccc3C(=O)c12; structure evidence: NMR [PMID 29522466]; X-ray crystallography [PMID 29522466]; database ids npatlas:NPA023304